A compound

[Properties]
- Formula: C15H20O5
- Exact mass: 280.1311
- Mol weight: 280.32

[Reactions]
- Abscisate + [Reduced NADPH---hemoprotein reductase] + Oxygen <=> this compound + [Oxidized NADPH---hemoprotein reductase] + H2O (R07202, EC 1.14.14.137)
- this compound <=> Phaseic acid (R07576)

[Pathways]
- Carotenoid biosynthesis (map00906)
- Biosynthesis of secondary metabolites (map01110)

[Classification]
- Lipids > PR  Prenol lipids > PR01 Isoprenoids > PR0103 C15 isoprenoids (sesquiterpenes) > PR010305 Cyclofarnesane sesquiterpenoids

Name of this compound: 8'-Hydroxyabscisate
KEGG compound C15514
Also called: 8'-Hydroxyabscisic acid

[Cross-references]
- PubChem: 17396506
- ChEBI: 20805
- LIPIDMAPS: LMPR0103050010
- NIKKAJI: J575.846G
